Target: MYC (part 2 of 2)
Organism: Homo sapiens
Identifier: P01106
Protein name: Myc proto-oncogene protein

Regulation collected from pathway and interaction resources:
- FOS+JUN complex induces transcription of MYC [ExTRI, GEREDB, NTNU.Curated, Pavlidis2021, TRRUST; PMID 11939505, 14523011, 1696944, 20410304, 2139817, 21607323, 21835891, 2463066, 2498162, 7654239, 8276360, 8490168, 9950153]
- FOS+JUNB complex induces transcription of MYC [ExTRI, GEREDB, NTNU.Curated, Pavlidis2021, TRRUST; PMID 11939505, 14523011, 1696944, 20410304, 2139817, 21607323, 21835891, 2463066, 2498162, 7654239, 8276360, 8490168, 9950153]
- FOS+JUND complex induces transcription of MYC [ExTRI, GEREDB, NTNU.Curated, Pavlidis2021, TRRUST; PMID 11939505, 14523011, 1696944, 20410304, 2139817, 21607323, 21835891, 2463066, 2498162, 7654239, 8276360, 8490168, 9950153]
- JUN complex induces transcription of MYC [ExTRI, GEREDB, NTNU.Curated, Pavlidis2021, TRRUST; PMID 11939505, 14523011, 1696944, 20410304, 2139817, 21607323, 21835891, 2463066, 2498162, 7654239, 8276360, 8490168, 9950153]
- JUNB complex induces transcription of MYC [ExTRI, GEREDB, NTNU.Curated, Pavlidis2021, TRRUST; PMID 11939505, 14523011, 1696944, 20410304, 2139817, 21607323, 21835891, 2463066, 2498162, 7654239, 8276360, 8490168, 9950153]
- JUNB+JUND complex induces transcription of MYC [ExTRI, GEREDB, NTNU.Curated, Pavlidis2021, TRRUST; PMID 11939505, 14523011, 1696944, 20410304, 2139817, 21607323, 21835891, 2463066, 2498162, 7654239, 8276360, 8490168, 9950153]
- JUND complex induces transcription of MYC [ExTRI, GEREDB, NTNU.Curated, Pavlidis2021, TRRUST; PMID 11939505, 14523011, 1696944, 20410304, 2139817, 21607323, 21835891, 2463066, 2498162, 7654239, 8276360, 8490168, 9950153]
- JUN+JUNB complex induces transcription of MYC [ExTRI, GEREDB, NTNU.Curated, Pavlidis2021, TRRUST; PMID 11939505, 14523011, 1696944, 20410304, 2139817, 21607323, 21835891, 2463066, 2498162, 7654239, 8276360, 8490168, 9950153]
- JUN+JUND complex induces transcription of MYC [ExTRI, GEREDB, NTNU.Curated, Pavlidis2021, TRRUST; PMID 11939505, 14523011, 1696944, 20410304, 2139817, 21607323, 21835891, 2463066, 2498162, 7654239, 8276360, 8490168, 9950153]
- CTCF (Transcriptional repressor CTCF) inhibits (majority of sources) or activates MYC [ENCODE-proximal, ExTRI, FANTOM4, NTNU.Curated, PAZAR, SIGNOR, TRRUST, DoRothEA confidence A; PMID 10625678, 12032779, 12524457, 12897849, 1795697, 19568426, 2284094, 24725430, 8246978, 8649389, 9591631]
- ESR1 (Estrogen receptor) induces transcription of MYC [DoRothEA-A, ExTRI, HTRI, HTRIdb, IntAct, KEGG, NTNU.Curated, PAZAR, Pavlidis2021, RegNetwork, SIGNOR, TRED, TRRUST, DoRothEA confidence A; PMID 11517191, 14722073, 15073177, 18193094, 18414489, 19569049, 21505052, 21835891, 22396492, 22892083, 8707895]
- FOS (Protein c-Fos) activates (majority of sources) or inhibits MYC [ARACNe-GTEx, ExTRI, GEREDB, IntAct, KEGG, NTNU.Curated, PAZAR, TRRUST, DoRothEA confidence A; PMID 11939505, 1696944, 20410304, 2139817, 21607323, 2463066, 2498162, 7654239, 8276360, 8490168, 9950153]
- MAZ (Myc-associated zinc finger protein) induces transcription of MYC [DoRothEA-A, ExTRI, FANTOM4, NTNU.Curated, PAZAR, DoRothEA confidence A; PMID 10383467, 10669750, 11527412, 1549358, 1567856, 21559684, 2721961, 7988563, 8355712, 8844723, 9294605]
- MYB (Transcriptional activator Myb) induces transcription of MYC [ExTRI, FANTOM4, IntAct, RegNetwork, TRED, TRRUST, DoRothEA confidence A; PMID 11259163, 1588953, 1594249, 16088151, 1679531, 18408764, 19609274, 2233716, 8382794, 8474446, 9596659]
- YY1 (Transcriptional repressor protein YY1) inhibits (majority of sources) or activates MYC [ExTRI, NTNU.Curated, SIGNOR, TFactS, TRRUST, DoRothEA confidence A; PMID 10528225, 10713181, 16314465, 16878156, 17287852, 17434929, 18490439, 18542060, 19279113, 8266081, 9797456]
- TP53 (Cellular tumor antigen p53) represses transcription of MYC [DoRothEA-A, ExTRI, FANTOM4, HTRI, HTRIdb, PAZAR, RegNetwork, TRED, TRRUST, DoRothEA confidence A; PMID 11179471, 1400626, 16107691, 16980608, 19202062, 19411072, 8479742, 8741680, 9196053, 9632756]
- E2F1 (Transcription factor E2F1) induces transcription of MYC [DoRothEA-A, ExTRI, FANTOM4, HTRI, HTRIdb, NTNU.Curated, PAZAR, ReMap, TFactS, TRRUST, DoRothEA confidence A; PMID 11705881, 12629508, 1549358, 1567856, 24038073, 2721961, 7753559, 8208548, 8355712]
- JUN (Transcription factor Jun) activates (majority of sources) or inhibits MYC [ExTRI, FANTOM4, IntAct, KEGG, NTNU.Curated, RegNetwork, TRED, TRRUST, DoRothEA confidence A; PMID 14523011, 1774959, 18037408, 20410304, 21607323, 21835891, 2498162, 8276360]
- SMAD3 (SMAD family member 3) represses transcription of MYC [DoRothEA-A, ExTRI, FANTOM4, KEGG, NTNU.Curated, RegNetwork, SIGNOR, TRED, TRRUST, DoRothEA confidence A; PMID 11689553, 14993291, 15930298, 16205635, 17114344, 17132729, 20516082, 25238097]
- SP1 (Transcription factor Sp1) induces transcription of MYC [ExTRI, FANTOM4, KEGG, NTNU.Curated, ReMap, RegNetwork, TRED, TRRUST, DoRothEA confidence A; PMID 11470523, 2057364, 2284094, 7753559, 8355712, 8437848, 9492315]
- TCF4 (Transcription factor 4) induces transcription of MYC [ExTRI, NTNU.Curated, SIGNOR, TRRUST, DoRothEA confidence D; PMID 15928669, 18852287, 19561604, 19662654, 19778454, 20133699, 21533051]
- PGR (Progesterone receptor) represses transcription of MYC [ExTRI, FANTOM4, IntAct, NTNU.Curated, RegNetwork, TRED, TRRUST, DoRothEA confidence A; PMID 10651641, 22396492, 22892083, 8701093, 9305935, 9408078]
- E2F4 (Transcription factor E2F4) represses transcription of MYC [ExTRI, FANTOM4, KEGG, NTNU.Curated, PAZAR, ReMap, RegNetwork, TRED, TRRUST, DoRothEA confidence A; PMID 11689553, 12757710, 17132729, 17699159, 24573694]
- TBP (TATA-box-binding protein) induces transcription of MYC [ExTRI, FANTOM4, IntAct, JASPAR, ReMap, TRRUST, DoRothEA confidence A; PMID 14506152, 15876353, 20886042, 7880838, 9797456]
- ZBTB14 (Zinc finger and BTB domain-containing protein 14) represses transcription of MYC [ExTRI, GOA, SIGNOR; PMID 10080939, 10936031, 8367294, 9092617, 9618270]
- CEBPA (CCAAT/enhancer-binding protein alpha) represses transcription of MYC [ExTRI, FANTOM4, KEGG, NTNU.Curated, PAZAR, SIGNOR, TRRUST, DoRothEA confidence A; PMID 11340171, 12032779, 12757710, 20581311]
- HNF4A (Hepatocyte nuclear factor 4-alpha) induces transcription of MYC [ExTRI, IntAct, PAZAR, TRRUST, DoRothEA confidence A; PMID 12591729, 15024077, 19966299, 23714368]
- LEF1 (Lymphoid enhancer-binding factor 1) induces transcription of MYC [ExTRI, FANTOM4, KEGG, KEGG-MEDICUS, NTNU.Curated, Pavlidis2021, RegNetwork, SIGNOR, TRED, TRRUST, DoRothEA confidence A; PMID 17132729, 18202148, 19620402, 19653274]
- MXI1 (Max-interacting protein 1) represses transcription of MYC [ExTRI, GEREDB, NTNU.Curated, TRRUST, DoRothEA confidence D; PMID 14716294, 8637719, 8838813, 9872993]
- PPARG (Peroxisome proliferator-activated receptor gamma) represses transcription of MYC [ExTRI, GEREDB, NTNU.Curated, RegNetwork, TRED, TRRUST, DoRothEA confidence A; PMID 11973610, 16405739, 17462534, 19075513]
- PRDM1 (PR domain zinc finger protein 1) represses transcription of MYC [DoRothEA-A, ExTRI, FANTOM4, NTNU.Curated, SIGNOR, TRRUST, DoRothEA confidence A; PMID 10713181, 11279146, 12032779, 12626569]
- ZBTB16 (Zinc finger and BTB domain-containing protein 16) represses transcription of MYC [ExTRI, FANTOM4, NTNU.Curated, Pavlidis2021, DoRothEA confidence D; PMID 14645547, 17360752, 19723763, 19855079]
- AR (Androgen receptor) induces transcription of MYC [DoRothEA-A, ExTRI, FANTOM4, HTRIdb, NTNU.Curated, RegNetwork, TRED, TRRUST, DoRothEA confidence A; PMID 12799378, 20610535, 24512546]
- CUX1 (Homeobox protein cut-like 1) induces transcription of MYC [ExTRI, FANTOM4, GEREDB, NTNU.Curated, Pavlidis2021, DoRothEA confidence D; PMID 18356167, 8196661, 9130595]
- CUX1 (Protein CASP) induces transcription of MYC [ExTRI, FANTOM4, GEREDB, NTNU.Curated, Pavlidis2021, DoRothEA confidence D; PMID 18356167, 8196661, 9130595]
- FOXM1 (Forkhead box protein M1) induces transcription of MYC [DoRothEA-A, FANTOM4, GEREDB, IntAct, PAZAR, TFe, TRRUST, DoRothEA confidence A; PMID 16965535, 18408007, 23804320]
- FUBP1 (Far upstream element-binding protein 1) regulates transcription of MYC [TRRUST; PMID 11239393, 18193062, 24117486]
- GATA1 (Erythroid transcription factor) represses transcription of MYC [ExTRI, HTRI, HTRIdb, NTNU.Curated, DoRothEA confidence D; PMID 12832487, 19522008, 24336126]
- HDAC3 (Histone deacetylase 3) represses transcription of MYC [TRRUST; PMID 19279113, 23079660, 23714368]
- ID2 (DNA-binding protein inhibitor ID-2) represses transcription of MYC [ExTRI, NTNU.Curated; PMID 16776654, 19289167, 24573694]
- RB1 (Retinoblastoma-associated protein) represses transcription of MYC [TRRUST; PMID 10200487, 7680889, 9671466]
- RBPJ (Recombining binding protein suppressor of hairless) inhibits (majority of sources) or activates MYC [ExTRI, KEGG-MEDICUS, NTNU.Curated, TFactS; PMID 10644343, 16847353, 18490439]
- REL (Proto-oncogene c-Rel) induces transcription of MYC [ExTRI, FANTOM4, NTNU.Curated, DoRothEA confidence D; PMID 15345217, 7869034, 12471115]
- TCF3 (Transcription factor E2-alpha) activates (majority of sources) or inhibits MYC [NTNU.Curated, TRRUST, DoRothEA confidence D; PMID 21788410, 22384858, 22564737]
- TFAP2A (Transcription factor AP-2-alpha) induces transcription of MYC [ExTRI, FANTOM4, RegNetwork, TRED, DoRothEA confidence A; PMID 8276360, 9632747, 7555706]
- WT1 (Wilms tumor protein) represses transcription of MYC [ExTRI, FANTOM4, NTNU.Curated, RegNetwork, TRED, TRRUST, DoRothEA confidence A; PMID 15286719, 17634147, 20842112]
- AHR (Aryl hydrocarbon receptor) induces transcription of MYC [ExTRI, FANTOM4, NTNU.Curated, TRRUST, DoRothEA confidence A; PMID 11114727, 16091746]
- BRCA1 (Breast cancer type 1 susceptibility protein) induces transcription of MYC [TRRUST; PMID 12032322, 12646176]
- ERF (ETS domain-containing transcription factor ERF) represses transcription of MYC [ExTRI, GEREDB, NTNU.Curated; PMID 17525531, 17699159]
- ERG (Transcriptional regulator ERG) induces transcription of MYC [GEREDB, SIGNOR; PMID 20820186, 25277175]
- ETS2 (Protein C-ets-2) induces transcription of MYC [ARACNe-GTEx, GEREDB, RegNetwork, TRED, TRRUST, DoRothEA confidence A; PMID 22108824, 9500466]
- EWSR1 (RNA-binding protein EWS) induces transcription of MYC [ExTRI, NTNU.Curated; PMID 11423975, 8164678]
- GATA2 (Endothelial transcription factor GATA-2) induces transcription of MYC [DoRothEA-A, ENCODE-proximal, HTRI, HTRIdb, ORegAnno, PAZAR, Pavlidis2021, DoRothEA confidence A; PMID 19522008, 22951020]
- ISL1 (Insulin gene enhancer protein ISL-1) induces transcription of MYC [ExTRI, NTNU.Curated; PMID 21829621, 24845569]
- JUND (Transcription factor JunD) induces transcription of MYC [ExTRI, FANTOM4, NTNU.Curated, Pavlidis2021, DoRothEA confidence D; PMID 14523011, 21835891]
- MAX (Protein max) represses transcription of MYC [ExTRI, NTNU.Curated, TRRUST, DoRothEA confidence D; PMID 7700652, 9797456]
- MYBL2 (Myb-related protein B) induces transcription of MYC [ExTRI, FANTOM4, GEREDB, TRRUST, DoRothEA confidence A; PMID 14769798, 1594249]
- NDN (Necdin) induces transcription of MYC [Pavlidis2021, SIGNOR; PMID 24349431, 26384308]
- NFATC1 (Nuclear factor of activated T-cells, cytoplasmic 1) induces transcription of MYC [FANTOM4, NTNU.Curated, DoRothEA confidence D; PMID 20516082, 16874304]
- NFATC2 (Nuclear factor of activated T-cells, cytoplasmic 2) induces transcription of MYC [ExTRI, NTNU.Curated; PMID 22333584, 23858296]
- NFKB2 (Nuclear factor NF-kappa-B p100 subunit) induces transcription of MYC [ExTRI, FANTOM4, NTNU.Curated, DoRothEA confidence D; PMID 9596659, 9694711]
- NME2 (Nucleoside diphosphate kinase B) induces transcription of MYC [DoRothEA-A, FANTOM4, GOA, HTRI, HTRIdb, DoRothEA confidence A; PMID 19033359, 8392752]
- NOTCH1 (Neurogenic locus notch homolog protein 1) represses transcription of MYC [SIGNOR, TFactS; PMID 10644343, 16847353]
- NR1H3 (Oxysterols receptor LXR-alpha) induces transcription of MYC [ExTRI, NTNU.Curated; PMID 10890879, 12551904]
- PTTG1 (Securin) induces transcription of MYC [TRRUST; PMID 11115508, 22475756]
- RBL1 (Retinoblastoma-like protein 1) regulates transcription of MYC [TRRUST; PMID 17132729, 9797456]
- RFX1 (MHC class II regulatory factor RFX1) represses transcription of MYC [FANTOM4, SIGNOR, TRRUST, DoRothEA confidence A; PMID 10918054, 12032779]
- RUNX3 (Runt-related transcription factor 3) represses transcription of MYC [GEREDB, NTNU.Curated, TRRUST, DoRothEA confidence D; PMID 20442291, 24447505]
- SIRT1 (NAD-dependent protein deacetylase sirtuin-1) represses transcription of MYC [TRRUST; PMID 22245592, 22483777]
- SMAD4 (SMAD family member 4) represses transcription of MYC [DoRothEA-A, ExTRI, FANTOM4, KEGG, NTNU.Curated, SIGNOR, TRRUST, DoRothEA confidence A; PMID 11689553, 17132729]
- SMAD7 (SMAD family member 7) induces transcription of MYC [GEREDB, TRRUST; PMID 15555279, 15922743]
- USF1 (Upstream stimulatory factor 1) induces transcription of MYC [ExTRI, FANTOM4, NTNU.Curated, DoRothEA confidence D; PMID 9872993, 11115508]
- AATF (Protein AATF) induces transcription of MYC [TRRUST; PMID 20549547]
- AHRR (Aryl hydrocarbon receptor repressor) induces transcription of MYC [ExTRI, NTNU.Curated; PMID 16091746]
- APC (Adenomatous polyposis coli protein) represses transcription of MYC [TRRUST; PMID 16510874]
- ARID5B (AT-rich interactive domain-containing protein 5B) induces transcription of MYC [SIGNOR; PMID 29326336]
- BCL6 (B-cell lymphoma 6 protein) induces transcription of MYC [TRRUST, DoRothEA confidence D; PMID 21394099]
- BDP1 (Transcription factor TFIIIB component B'' homolog) regulates transcription of MYC [TRRUST; PMID 12734418]
- BIN1 (Myc box-dependent-interacting protein 1) regulates transcription of MYC [TRRUST; PMID 9797456]
- CEBPE (CCAAT/enhancer-binding protein epsilon) represses transcription of MYC [GEREDB, RegNetwork, TRED, TRRUST, DoRothEA confidence A; PMID 12947005]
- CHD8 (ATP-dependent chromatin remodeler CHD8) regulates transcription of MYC [TRRUST; PMID 16949368]
- CNBP (CCHC-type zinc finger nucleic acid binding protein) represses transcription of MYC [SIGNOR, TRRUST; PMID 23774591]
- CREBBP (Histone lysine acetyltransferase CREBBP) induces transcription of MYC [NTNU.Curated; PMID 17287852]
- CTCFL (Transcriptional repressor CTCFL) induces transcription of MYC [ExTRI, NTNU.Curated; PMID 18765639]
- DLX2 (Homeobox protein DLX-2) induces transcription of MYC [ExTRI, NTNU.Curated; PMID 21897365]
- DLX5 (Homeobox protein DLX-5) induces transcription of MYC [ExTRI, Pavlidis2021, SIGNOR, TRRUST, DoRothEA confidence D; PMID 19497851]
- E2F5 (Transcription factor E2F5) represses transcription of MYC [KEGG, NTNU.Curated, TRRUST, DoRothEA confidence A; PMID 17132729]
- ELF1 (ETS-related transcription factor Elf-1) induces transcription of MYC [ExTRI, NTNU.Curated; PMID 9461638]
- EP300 (Histone acetyltransferase p300) represses transcription of MYC [TRRUST; PMID 19279113]
- ETV3 (ETS translocation variant 3) represses transcription of MYC [GOA; PMID 12007404]
- EZH2 (Histone-lysine N-methyltransferase EZH2) represses transcription of MYC [TRRUST; PMID 23079660]
- FLI1 (Friend leukemia integration 1 transcription factor) induces transcription of MYC [ExTRI, NTNU.Curated; PMID 8164678]
- FOSB (Protein FosB) induces transcription of MYC [Pavlidis2021; PMID 21835891]
- FOXA1 (Hepatocyte nuclear factor 3-alpha) induces transcription of MYC [IntAct, PAZAR, TRRUST, DoRothEA confidence A; PMID 24512546]
- FOXO6 (Forkhead box protein O6) induces transcription of MYC [ExTRI, IntAct, NTNU.Curated, DoRothEA confidence D; PMID 23714368]
- FOXP1 (Forkhead box protein P1) induces transcription of MYC [JASPAR, NTNU.Curated, PAZAR, DoRothEA confidence C; PMID 25238097]
- FOXP3 (Forkhead box protein P3) regulates transcription of MYC [HTRIdb; PMID 20554955]
- GATA3 (Trans-acting T-cell-specific transcription factor GATA-3) induces transcription of MYC [GEREDB, IntAct, PAZAR, DoRothEA confidence A; PMID 18471881]
- GFI1 (Zinc finger protein Gfi-1) induces transcription of MYC [HTRI, HTRIdb, DoRothEA confidence D; PMID 19522008]
- GFI1B (Zinc finger protein Gfi-1b) induces transcription of MYC [HTRI, HTRIdb, DoRothEA confidence D; PMID 19522008]
- HDAC11 (Histone deacetylase 11) regulates transcription of MYC [TRRUST; PMID 20493879]
- HDAC2 (Histone deacetylase 2) regulates transcription of MYC [TRRUST; PMID 20493879]
- HIC1 (Hypermethylated in cancer 1 protein) represses transcription of MYC [SIGNOR, TRRUST, DoRothEA confidence D; PMID 24067369]
- HIVEP1 (Zinc finger protein 40) represses transcription of MYC [NTNU.Curated; PMID 23421821]
- HLX (H2.0-like homeobox protein) represses transcription of MYC [SIGNOR; PMID 20008130]
- HOXA1 (Homeobox protein Hox-A1) induces transcription of MYC [TRRUST, DoRothEA confidence D; PMID 15665309]
- IFI16 (Gamma-interferon-inducible protein 16) represses transcription of MYC [TRRUST; PMID 20052289]
- IKZF1 (DNA-binding protein Ikaros) represses transcription of MYC [ExTRI, NTNU.Curated; PMID 20566697]
- IKZF3 (Zinc finger protein Aiolos) represses transcription of MYC [ExTRI, NTNU.Curated; PMID 20566697]
- KLF11 (Krueppel-like factor 11) represses transcription of MYC [ExTRI, FANTOM4, NTNU.Curated, DoRothEA confidence D; PMID 17114344]
- KLF2 (Krueppel-like factor 2) represses transcription of MYC [ExTRI, NTNU.Curated; PMID 11477405]
- KLF4 (Krueppel-like factor 4) induces transcription of MYC [ExTRI, NTNU.Curated; PMID 17974960]
- KLF5 (Krueppel-like factor 5) induces transcription of MYC [ExTRI, GEREDB, NTNU.Curated; PMID 19684017]
- L3MBTL1 (Lethal(3)malignant brain tumor-like protein 1) induces transcription of MYC [TRRUST, DoRothEA confidence D; PMID 23543057]
- MEIS1 (Homeobox protein Meis1) induces transcription of MYC [ExTRI, GEREDB, NTNU.Curated; PMID 18216175]
- MTA1 (Metastasis-associated protein MTA1) induces transcription of MYC [TRRUST; PMID 12431981]
- MYBL1 (Myb-related protein A) induces transcription of MYC [ExTRI, NTNU.Curated; PMID 10910917]
- NF1 (Neurofibromin) induces transcription of MYC [TRRUST; PMID 9562250]
- NFE2L2 (Nuclear factor erythroid 2-related factor 2) represses transcription of MYC [ExTRI, NTNU.Curated; PMID 22911891]
- NFIC (Nuclear factor 1 C-type) regulates transcription of MYC [FANTOM4, HOCOMOCO, RegNetwork, TRED, DoRothEA confidence A; PMID 3076067]
- NOTCH1+NOTCH2+RBPJ complex induces transcription of MYC [SIGNOR; PMID 16847353]
- NOTCH1+NOTCH3+RBPJ complex induces transcription of MYC [SIGNOR; PMID 16847353]
- NOTCH1+NOTCH4+RBPJ complex induces transcription of MYC [SIGNOR; PMID 16847353]
- NOTCH1+RBPJ complex induces transcription of MYC [SIGNOR; PMID 16847353]
- NR0B2 (Nuclear receptor subfamily 0 group B member 2) represses transcription of MYC [NTNU.Curated; PMID 12571228]
- NR3C1 (Glucocorticoid receptor) induces transcription of MYC [ExTRI, NTNU.Curated; PMID 10976916]
- OVOL1 (Putative transcription factor Ovo-like 1) represses transcription of MYC [ExTRI, NTNU.Curated; PMID 16636146]
- PATZ1 (POZ-, AT hook-, and zinc finger-containing protein 1) induces transcription of MYC [ExTRI, NTNU.Curated; PMID 10669750]
- PIN1 (Peptidyl-prolyl cis-trans isomerase NIMA-interacting 1) induces transcription of MYC [GOA; PMID 11533658]
- POU2F1 (POU domain, class 2, transcription factor 1) regulates transcription of MYC [FANTOM4, RegNetwork, TRED, DoRothEA confidence A; PMID 2498322]
- PRDM2 (PR domain zinc finger protein 2) represses transcription of MYC [ExTRI, NTNU.Curated; PMID 16356493]
- RARA (Retinoic acid receptor alpha) induces transcription of MYC [ExTRI, IntAct, KEGG, NTNU.Curated, DoRothEA confidence A; PMID 19855079]
- RCOR2 (REST corepressor 2) induces transcription of MYC [ExTRI, NTNU.Curated; PMID 19522008]
- RELB (Transcription factor RelB) induces transcription of MYC [ExTRI, NTNU.Curated; PMID 16260626]
- RUNX1 (Runt-related transcription factor 1) represses transcription of MYC [SIGNOR; PMID 29958106]
- SATB1 (DNA-binding protein SATB1) represses transcription of MYC [ExTRI, SIGNOR; PMID 23563689]
- SATB2 (DNA-binding protein SATB2) induces transcription of MYC [Pavlidis2021; PMID 28167342]
- SKIL (Ski-like protein) represses transcription of MYC [ExTRI, NTNU.Curated; PMID 15930298]
- SMAD1 (SMAD family member 1) induces transcription of MYC [Pavlidis2021, TFactS; PMID 15576399]
- SMAD2 (SMAD family member 2) induces transcription of MYC [NTNU.Curated; PMID 25238097]
- SMAD3+SMAD4 complex represses transcription of MYC [SIGNOR; PMID 11689553]
- SNIP1 (Smad nuclear-interacting protein 1) regulates transcription of MYC [TRRUST; PMID 17157259]
- SP3 (Transcription factor Sp3) induces transcription of MYC [ExTRI, FANTOM4, NTNU.Curated, RegNetwork, TRED, DoRothEA confidence A; PMID 9020109]
- SRSF1 (Serine/arginine-rich splicing factor 1) regulates transcription of MYC [TRRUST; PMID 22545246]
- STAT4 (Signal transducer and activator of transcription 4) induces transcription of MYC [ExTRI, GEREDB, KEGG, RegNetwork, TRED, TRRUST, DoRothEA confidence A; PMID 10702306]
- TBL1X (F-box-like/WD repeat-containing protein TBL1X) induces transcription of MYC [TRRUST; PMID 20493879]
- TFDP1 (Transcription factor Dp-1) induces transcription of MYC [ExTRI, NTNU.Curated; PMID 7753559]
- TFDP2 (Transcription factor Dp-2) induces transcription of MYC [ExTRI, NTNU.Curated; PMID 24038073]
- THAP11 (THAP domain-containing protein 11) represses transcription of MYC [ExTRI, GEREDB, GOA, NTNU.Curated; PMID 19008924]
- TLX1 (T-cell leukemia homeobox protein 1) induces transcription of MYC [TRRUST, DoRothEA confidence D; PMID 20618946]
- WDR5 (WD repeat-containing protein 5) regulates transcription of MYC [TRRUST; PMID 24782528]
- ZBTB32 (Zinc finger and BTB domain-containing protein 32) represses transcription of MYC [ExTRI, NTNU.Curated; PMID 20147518]
- ZBTB7A (Zinc finger and BTB domain-containing protein 7A) represses transcription of MYC [ENCODE-proximal, GEREDB, TRRUST, DoRothEA confidence D; PMID 17189472]
- ZMIZ1 (Zinc finger MIZ domain-containing protein 1) induces transcription of MYC [SIGNOR; PMID 26522984]
- ZNF300 (Zinc finger protein 300) induces transcription of MYC [TRRUST, DoRothEA confidence D; PMID 21777376]
- ZNF382 (Zinc finger protein 382) represses transcription of MYC [TRRUST, DoRothEA confidence D; PMID 20682794]
- ZNF91 (Zinc finger protein 91) represses transcription of MYC [ExTRI, NTNU.Curated; PMID 10383467]
- Transcription factors without a cited paper, each regulates transcription of MYC: ETS1 [ReMap, RegNetwork, TRED, DoRothEA confidence B]; PPARA [KEGG, RegNetwork, TRED, DoRothEA confidence A]; STAT1 [KEGG, PAZAR, RegNetwork, TRED, DoRothEA confidence A]; TFAP2C [IntAct, PAZAR, DoRothEA confidence A]
- Transcription factors without a cited paper, each induces transcription of MYC: NR1H3+RXRA, PPARA+RXRA, TCF7, TCF7L1 [KEGG-MEDICUS]
- hsa-miR-34a targets the mRNA of MYC [miRTarBase, miRecords, ncRDeathDB; PMID 19696787, 21294122, 21297663, 22159222, 25572695, 20212154, 23298779]
- hsa-miR-145 targets the mRNA of MYC [miRTarBase, miRecords, ncRDeathDB; PMID 19202062, 21092188, 23710609, 26354756, 26540468]
- hsa-miR-451a targets the mRNA of MYC [miRTarBase, ncRDeathDB; PMID 21464222, 25310895, 27571748, 25026294]
- hsa-miR-34b-3p targets the mRNA of MYC [miRTarBase; PMID 18768788, 22585994, 33300049]
- hsa-miR-34c-5p targets the mRNA of MYC [miRTarBase, miRecords; PMID 19461653, 22585994, 20212154]
- hsa-let-7a targets the mRNA of MYC [miR2Disease, miRTarBase; PMID 16651716, 20033209]
- hsa-miR-184 targets the mRNA of MYC [miRTarBase, ncRDeathDB; PMID 24157866, 18451220]
- hsa-miR-24-3p targets the mRNA of MYC [miR2Disease, miRTarBase, miRecords; PMID 19748357, 26159387]
- hsa-miR-320b targets the mRNA of MYC [miRTarBase; PMID 26487644, 38260139]
- hsa-let-7c-3p targets the mRNA of MYC [miRecords; PMID 17877811]
- hsa-let-7c-5p targets the mRNA of MYC [miRTarBase, miRecords; PMID 17877811]
- hsa-let-7g targets the mRNA of MYC [miRTarBase; PMID 20309945]
- hsa-miR-126* targets the mRNA of MYC [miRTarBase; PMID 22972034]
- hsa-miR-130a targets the mRNA of MYC [miRTarBase; PMID 25544755]
- hsa-miR-135a targets the mRNA of MYC [miRTarBase; PMID 23176581]
- hsa-miR-145-3p targets the mRNA of MYC [ncRDeathDB; PMID 23710609]
- hsa-miR-155-5p targets the mRNA of MYC [miRTarBase; PMID 24969405]
- hsa-miR-17-5p targets the mRNA of MYC [miRTarBase; PMID 18695042]
- hsa-miR-182* targets the mRNA of MYC [miRTarBase; PMID 32867570]
- hsa-miR-185 targets the mRNA of MYC [ncRDeathDB; PMID 20603620]
- hsa-miR-185-3p targets the mRNA of MYC [ncRDeathDB; PMID 20603620]
- hsa-miR-205-3p targets the mRNA of MYC [ncRDeathDB; PMID 21330408]
- hsa-miR-205-5p targets the mRNA of MYC [ncRDeathDB; PMID 21330408]
- hsa-miR-20;hsa-miR-20a targets the mRNA of MYC [miRTarBase; PMID 18695042]
- hsa-miR-212-3p targets the mRNA of MYC [miRTarBase; PMID 21053104]
- hsa-miR-22-3p targets the mRNA of MYC [miRTarBase; PMID 33111613]
- hsa-miR-30a-3p targets the mRNA of MYC [ncRDeathDB; PMID 25620738]
- hsa-miR-30a-5p targets the mRNA of MYC [ncRDeathDB; PMID 25620738]
- hsa-miR-3189-3p targets the mRNA of MYC [miRTarBase; PMID 35642054]
- hsa-miR-335 targets the mRNA of MYC [miRTarBase; PMID 21618216]
- hsa-miR-33a-5p targets the mRNA of MYC [miRTarBase; PMID 23527086]
- hsa-miR-33b targets the mRNA of MYC [miRTarBase; PMID 26729612]
- hsa-miR-34a* targets the mRNA of MYC [ncRDeathDB; PMID 23298779]
- hsa-miR-34b;hsa-miR-34b* targets the mRNA of MYC [miRTarBase; PMID 19461653]
- hsa-miR-373-3p targets the mRNA of MYC [miRTarBase; PMID 21059911]
- hsa-miR-378a-3p targets the mRNA of MYC [miRTarBase; PMID 21242960]
- hsa-miR-429 targets the mRNA of MYC [miRTarBase; PMID 21684154]
- hsa-miR-449 targets the mRNA of MYC [miRTarBase; PMID 27250340]
- hsa-miR-449c-5p targets the mRNA of MYC [miRTarBase; PMID 23507140]
- hsa-miR-451b targets the mRNA of MYC [ncRDeathDB; PMID 25026294]
- hsa-miR-487b-3p targets the mRNA of MYC [miRTarBase; PMID 23426183]
- hsa-miR-494-3p targets the mRNA of MYC [miRTarBase; PMID 24612089]
- hsa-miR-744-5p targets the mRNA of MYC [miRTarBase; PMID 24991193]
- hsa-miR-98 targets the mRNA of MYC [miRTarBase; PMID 19528081]
- Small molecules without a cited paper, each acts on MYC: 23725625, 24821094, 2723601, 448537, 5291, 5311, 5394, 5865, 9444 [CancerDrugsDB]
- H19 acts on MYC [ncRDeathDB; PMID 24685695]
- PVT1 acts on MYC [ncRDeathDB; PMID 24926545]
- Phosphorylation at Thr8 by RAF1 [PhosphoSite, dbPTM; PMID 9315742]; ZHX2 [PhosphoSite, dbPTM; PMID 9315742]
- Phosphorylation at Tyr32 by ABL1 [PhosphoSite]
- Phosphorylation at Thr58 by GSK3B [BEL-Large-Corpus, KEA, PhosphoNetworks, PhosphoSite, REACH, RLIMS-P, SIGNOR, Sparser, phosphoELM; PMID 11018017, 14563837, 15150404, 17081983, 17570479, 15212693, 16023596, 16855632, 18408012, 18463697, 18679417, 20543859, 20604938, 21113395, 21646472, 21793804, 22461507, 22481935, 22735579, 22893788, 23300995, 23668310, 23964270, 24265759, 24662831, 24703688, 25333250, 25647305, 26644860, 26751215, 27684546, 27923829, 29105817, 29229669, 29258530, 30003124, 30037819, 30914792, 31311847, 31638140, 32102485, 32365809, 32434218, 33012625, 33375682, 33541412, 33568357, 33627622, 34064895, 34289988]; GSK3A [KEA, PhosphoNetworks, PhosphoSite, REACH, SIGNOR, phosphoELM; PMID 11018017, 14563837, 15150404, 17081983, 16023596, 29382851]; BRD4 [REACH, SIGNOR, Sparser; PMID 32482868]; MAPK1 [PhosphoNetworks, PhosphoSite]; MAPK10 [PhosphoSite]
- Dephosphorylation at Ser62 by PPP2CB [SIGNOR; PMID 16987807]
- Phosphorylation at Ser62 by CDK2 [KEA, REACH, RLIMS-P, Sparser, dbPTM; PMID 17570479, 20445224, 20807678, 22348395, 29896817, 31431461, 33260316, 33356836, 35039060, 15103331, 17081983, 17558397, 18669648, 19966300, 20713526, 8386367]; MAPK1 [BEL-Large-Corpus, KEA, PhosphoNetworks, PhosphoSite, REACH, RLIMS-P, SIGNOR, Sparser, phosphoELM; PMID 1651323, 17081983, 17570479, 15212693, 17251036, 27167001, 31679823, 7957875, 8386367]; CDK5 [PhosphoSite, REACH, RLIMS-P, Sparser; PMID 18408012, 27463676, 30205044, 33396266]; GSK3B [KEA, PhosphoSite, REACH; PMID 17570479, 26751215, 29258530]; MAPK8 [KEA, PhosphoSite, SIGNOR; PMID 15210690, 10551811]; MAPK3 [BEL-Large-Corpus, PhosphoSite, REACH, SIGNOR; PMID 31944568, 32482868]; PPP2CB [SIGNOR; PMID 16987807]; MAPK9 [PhosphoSite, SIGNOR; PMID 10551811]; PLK1 [PhosphoSite, REACH; PMID 25915540]; MAPK7 [PhosphoSite, Sparser; PMID 33504580]; MTOR [PhosphoSite]; MAPK10 [PhosphoSite]
- Phosphorylation at Ser67 by CHUK [PhosphoSite, Sparser]; CSNK1A1 [PhosphoSite]; IKBKB [PhosphoSite]
- Phosphorylation at Ser71 by MAPK8 [KEA, PhosphoSite, SIGNOR; PMID 11243879, 10551811]; MAPK9 [PhosphoSite, SIGNOR; PMID 10551811]; CHUK [PhosphoSite, Sparser]; IKBKB [PhosphoSite]; MAPK10 [PhosphoSite]
- Phosphorylation at Tyr74 by ABL1 [PhosphoSite, REACH, Sparser; PMID 23318434]
- Acetylation at Lys143 by KAT2B [dbPTM; PMID 16126174]
- Acetylation at Lys157 by KAT2B [dbPTM; PMID 16126174]
- Phosphorylation at Ser249 by CSNK2A1 [PhosphoSite]
- Phosphorylation at Ser250 by CSNK2A1 [PhosphoSite]
- Phosphorylation at Ser252 by CSNK1A1 [PhosphoSite, RLIMS-P, Sparser; PMID 22025562, 29793495]; CSNK2A1 [PhosphoSite]
- Acetylation at Lys275 by KAT2B [dbPTM; PMID 16126174]
- Phosphorylation at Ser293 by PIM2 [PhosphoSite]; PIM3 [PhosphoSite]; PIM1 [PhosphoSite]
- Acetylation at Lys317 by KAT2B [dbPTM; PMID 16126174]
- Acetylation at Lys323 by KAT2B [dbPTM; PMID 16126174]
- Phosphorylation at Ser347 by CSNK2A1 [PhosphoSite]
- Phosphorylation at Ser348 by CSNK2A1 [PhosphoSite]
- Phosphorylation at Thr358 by PAK2 [KEA, NCI-PID, PhosphoSite, REACH; PMID 14749374, 29695509]
- Acetylation at Lys371 by KAT2B [dbPTM; PMID 16126174]
- Phosphorylation at Ser373 by PAK2 [KEA, NCI-PID, PhosphoSite; PMID 14749374]
- Phosphorylation at Thr400 by PAK2 [KEA, NCI-PID, PhosphoSite, RLIMS-P; PMID 14749374, 29695509]
- Binding partners, no direction known: ACTL6A+ACTL6B+ARID1A+ARID1B+ARID2+PBRM1+SMARCA2+SMARCA4+SMARCB1+SMARCC1+SMARCC2+SMARCD1+SMARCD2+SMARCD3+SMARCE1 [SPIKE; PMID 10319872, 19234532]; ATXN10 [HINT, IntAct; PMID 26496610, 32814053]; AZI2 [KEGG]; BIN1 [BioGRID, HINT, HPRD, LMPID, Lit-BM-17; PMID 30253944, 10380878, 15992821, 11306501]; BRCA1 [BioGRID, DIP, HINT, HPRD, Lit-BM-17, SPIKE; PMID 12646176, 9788437, 14612409, 20215511, 11916966, 16713569]; CCAR2 [HINT, IntAct, Lit-BM-17, SPIKE; PMID 17314511, 17353931, 22190494]; CCNT1 [HINT, HPRD; PMID 11673469, 12944920]; CDCA7L [HINT, Lit-BM-17; PMID 15994933, 16829576]; CLGN [KEGG]; DDX25 [KEGG]; EFTUD2 [HINT, IntAct, SPIKE; PMID 17314511, 17353931]; ELF3 [CancerCellMap, HPRD; PMID 1651323]; EP400 [HINT, HPRD, IntAct; PMID 11509179, 18413597]; GLS2 [KEGG]; GTF2F1 [BioGRID, HINT, HPRD; PMID 8755740, 30415952]; GTF3C3 [HINT, IntAct, SPIKE; PMID 17353931, 32814053]; HEY1 [KEGG]; HK1 [KEGG]; KAT2A+SAP130+SUPT3H+SUPT7L+TADA1+TADA2A+TADA3+TAF10+TAF12+TAF5L+TAF6L+TAF9+TRRAP+USP22 [SPIKE; PMID 12660246]; KDM1A [HuRI, IntAct; PMID 23455924, 32296183]; KDM5A [SPIKE; PMID 17311883]; KDM5B [SPIKE; PMID 17311883]; LDHAL6A [KEGG]; MCM7 [HINT, IntAct, Lit-BM-17, SPIKE; PMID 17314511, 17353931]; MLH1 [HPRD, Lit-BM-17; PMID 12584560]; MYC [HINT, NetPath; PMID 12553908, 27748763, 31260268, 9184233, 12873812]; NAA25 [KEGG]; NCKAP1 [KEGG]; NFYB [HPRD, Wang; PMID 11282029]; OSGEPL1 [KEGG]
- Binding partners, no direction known: PFDN5 [BioGRID, DIP, HINT, HPRD, Lit-BM-17; PMID 11567024, 17728244, 9792694, 11585818, 11844794, 22844532]; PGAM1 [KEGG]; PGAM4 [KEGG]; PML [BioGRID, HPRD; PMID 15735755]; PPARD [Cui2007, Wang]; PRDX1 [HINT, HPRD; PMID 12196529]; RUVBL2 [BioGRID, DIP, HINT; PMID 20509972, 12660246, 35271311]; SF3B1 [SPIKE; PMID 20936779]; SIN3B [IntAct, Lit-BM-17; PMID 24951594]; SIRT1 [HINT, IntAct; PMID 21807113, 22190494]; SKP1 [HINT, Lit-BM-17, SPIKE; PMID 16376880, 12963825, 17314511, 21988832]; SLC2A2 [KEGG]; SMARCA4 [HINT, SPIKE; PMID 14559996, 17353931]; SNIP1 [HPRD, IntAct, Lit-BM-17, SPIKE; PMID 17157259, 17145710]; SUPT3H [DIP, HINT, HPRD; PMID 12660246, 17967894]; TBP [HPRD, SPIKE; PMID 15723054, 16713569]; THRB [KEGG]; TOP1 [HINT, IntAct, Lit-BM-17; PMID 20195357, 34591642, 17314511]; TRB [KEGG]; TRB [KEGG]; TRIP12 [DIP, HINT, IntAct; PMID 20208519, 36639831]; UBC [HINT, IntAct, SPIKE; PMID 16376880, 16996503, 19131971]; VEGFD [KEGG]; WDR5 [HINT, IntAct; PMID 17353931, 37581220]

Intercellular roles and location: intracellular
SIGNOR pathways: Acute Myeloid Leukemia; Cell cycle: G1/S phase transition; Cell cycle: G2/M phase transition; Colorectal Carcinoma; EGFR Signaling; GPCR_CRC; GPCR_HCC; Hepatocellular Tumor; LIF in PDAC; Nucleotide Biosynthesis; Pentose phosphate pathway; Prostate Cancer; Rhabdomyosarcoma; Thyroid cancer; WNT Signaling
NetPath pathways: Alpha6 Beta4 Integrin; Epidermal growth factor receptor (EGFR); Prolactin; Transforming growth factor beta (TGF-beta) receptor
SignaLink pathways: Receptor tyrosine kinase; TGF; WNT